triethanolamine
Rattus norvegicus, Comparative Toxicogenomics Database, MeSH C009546

Effects on cell and tissue processes:
- [Lipopolysaccharides affects glycerophospholipid metabolic process] which results in increased abundance of triethanolamine, in Lung (PMID 36996615)
- [Selenium deficiency affects triethanolamine metabolic process] which results in decreased abundance of triethanolamine, in Heart (PMID 38796086)
- [[Selenium deficiency co-treated with T-2 Toxin] affects triethanolamine metabolic process] which results in decreased abundance of triethanolamine, in Heart (PMID 38796086)
